Carnitine O-acetyltransferase (gene CRAT, UniProt P43155, HMDBP00028, locus 9q34.1); also called CAT, Carnitine acetylase, Carnitine acetyltransferase, CrAT

Organism: Homo sapiens
Type: enzyme
EC: 2.3.1.137, 2.3.1.7
Location: Isoform 2:Peroxisome (Potential)
General function: Involved in acyltransferase activity
Specific function: Carnitine acetylase is specific for short chain fatty acids. Carnitine acetylase seems to affect the flux through the pyruvate dehydrogenase complex. It may be involved as well in the transport of acetyl-CoA into mitochondria.
Domains: Carn_acyltransf (PF00755)

Reactions:
reaction R02396 (experimental data)

Pathways:
Acylcarnitine (13Z,16Z)-Hexacosa-13,16-dienoylcarnitine (SMP0123313); Acylcarnitine (17Z)-Hexacos-17-enoylcarnitine (SMP0123312); Acylcarnitine (2S,3R)-3-Hydroxy-2-methylbutanoylcarnitine (SMP0123317); Acylcarnitine (7Z,9Z,12Z,15Z,18Z,21Z)-tetracosa-7,9,12,15,18,21-hexaenoylcarnitine (SMP0123309); Acylcarnitine 3-Hydroxydecanoylcarnitine (SMP0123308); Acylcarnitine Heptacosanoylcarnitine (SMP0123314); Acylcarnitine Hexacosanoylcarnitine (SMP0123311); Acylcarnitine Nonacosanoylcarnitine (SMP0123316); Acylcarnitine Octacosanoylcarnitine (SMP0123315); Acylcarnitine Pentacosanoylcarnitine (SMP0123310); Adrenoleukodystrophy, X-linked (SMP00516); Biosynthesis of unsaturated fatty acids (map01040); Carnitine-acylcarnitine translocase deficiency (SMP00517); Oxidation of Branched Chain Fatty Acids (SMP00030); Peroxisome (map04146)

Associated metabolites:
Acetyl-CoA; L-Acetylcarnitine; L-Carnitine (PMID 12526798, 12562770, 12582227, 15099582, 15155769); Coenzyme A; Phytanoyl-CoA; Propionylcarnitine; Propionyl-CoA

Gene Ontology:
Biological process: carnitine metabolic process, CoA-linked; fatty acid beta-oxidation using acyl-CoA oxidase; transport
Cellular component: mitochondrial inner membrane; endoplasmic reticulum; mitochondrion; peroxisomal matrix
Function: catalytic activity; transferase activity; transferase activity, transferring acyl groups; transferase activity, transferring acyl groups other than amino-acyl groups; acyltransferase activity
Molecular function: carnitine O-acetyltransferase activity

References:
PMID 15489334, PMID 19608861, PMID 15164053, PMID 7945262, PMID 7829107, PMID 12562770, PMID 15099582